polaprezinc
Homo sapiens, Comparative Toxicogenomics Database, MeSH C061957

Polaprezinc results in increased expression of mRNA:
- IGF1 (PMID 10423164)

Interactions in context:
- Quercetin inhibits the reaction [polaprezinc results in increased expression of HSP27 protein] (PMID 17036391)
